# HrpX regulon

Organism: Xanthomonas oryzae pv. oryzae MAFF 311018
Source: CollecTF

Activated targets (10):
- XOO_0804: site TTCGCTTAACGCGACCGGTCTGCGG at NC_007705.1:873316-873340, GUS reporter gene assay, qRT-PCR [RNA], Site directed mutagenesis, PMID 15774873
- XOO_3803: site TTCGCCAAATCGCACATCGATTCTG at NC_007705.1:4303434-4303458, GUS reporter gene assay, qRT-PCR [RNA], Site directed mutagenesis, PMID 15774873
- XOO_0080: site TTCGCTTGCCCGTTAAGTGTTTCGT at NC_007705.1:87198-87222, Consensus search, GUS reporter gene assay, PMID 16684113
- XOO_1669: site TTCGTTTACGGAATCGCTTGTTCGT at NC_007705.1:1823472-1823496, Consensus search, GUS reporter gene assay, PMID 16684113
- XOO_2877: site TTCGCAAGTTCTGCAGCTTTTTCGG at NC_007705.1:3246583-3246607, Consensus search, GUS reporter gene assay, PMID 16684113
- XOO_2967: site TTCGCTTTGCGTCGCTTTACTTCGT at NC_007705.1:3359420-3359444, Consensus search, GUS reporter gene assay, PMID 16684113
- XOO_3844: site TTCGCCAGGAGACGCGTAACTGCGG at NC_007705.1:4347529-4347553, Consensus search, GUS reporter gene assay, Site directed mutagenesis, PMID 16684113
- XOO_4134: site TTCGGACTGCGCGACGCCGGTTCGC at NC_007705.1:4662133-4662157, Consensus search, GUS reporter gene assay, PMID 16684113
- XOO_4208: site TTCGTCGCCGCACACAGGAATTCAC at NC_007705.1:4751979-4752003, Consensus search, GUS reporter gene assay, Site directed mutagenesis, PMID 16684113
- XOO_4259: site TTCGCCATTGATGACAGAATTTCAC at NC_007705.1:4817412-4817436, Consensus search, GUS reporter gene assay, PMID 16684113

Regulator gene: Q9ZIP8
